Simplified scheme of the enzymes and transcription factors involved in de novo lipogenesis pathway
The effect of androgen excess on maternal metabolism, placental function and fetal growth in obese dams. Romina Fornes, et al. Sci Rep. 2017;7:8066. PMC5556034, F6

Simplified scheme of the enzymes and transcription factors involved in de novo lipogenesis pathway. Briefly, the enzymes Acetyl-CoA Carboxylase alpha (Acaca), Fatty acid synthase (Fasn), Elongation of very long chain fatty acids protein 6, (Elovl6), and Stearoyl-CoenzimeA desaturase, (Scd1) participate directly in the synthesis and elongation of fatty acids starting from Acetyl-CoA. Liver X receptor regulates the transcription of Sterol regulatory element-binding factor 1, (Srebf1), which in turn, stimulates the transcription of the enzymes mentioned above to increase the lipid biosynthesis in the liver. Peroxisome proliferator-activated receptor gamma (Pparg), a master regulator of transcription, also affects the expression level of the proteins in the de novo lipogenesis process. In the figure the molecules studied in this research has been highlighted by bold letters in a square. The blue letters are the changes occurring in the maternal liver. In red are the changes found in fetal livers.

Possible Homo sapiens genes, matched automatically to the figure's text: ACACA, FASN, ELOVL6
